One subsystem of Ankrah2021 - Genome scale metabolic model of Drosophila gut microbe Lactobacillus brevis (BioModels MODEL2002040005), a genome-scale metabolic model of Levilactobacillus brevis: 2 reactions and 2 genes.

1. UDP-N-acetylglucosamine:undecaprenylphosphate N-acetylglucosamine -1-phosphate transferase, EC 2.7.8.33
   UDP-N-acetyl-D-glucosamine + Undecaprenyl phosphate <-> UMP + Undecaprenyl diphospho N-acetyl-glucosamine  (cytoplasm)
   Genes: LbDm2_0518

2. UNAGAMAMT, EC 2.4.1.187
   UDP-N-acetyl-D-mannosamine + Undecaprenyl diphospho N-acetyl-glucosamine -> H+ + UDP + Undecaprenyl-diphospho-N-acetylglucosamine-N-acetylmannosamine  (cytoplasm)
   Genes: LbDm2_0439

Genes: LbDm2_0518, LbDm2_0439

Subsystem: Cell wall biosynthesis